Organism: Homo sapiens
Source: CollecTRI2
Regulator class: transcription cofactor
Content: signed links from curated resources and from text mining of abstracts (ExTRI2); counts in brackets are statements of an increase or a decrease

Activated targets (6):
- CDH1 (cadherin 1): ExTRI2; PMID 34150617
- CDKN1A (cyclin dependent kinase inhibitor 1A): ExTRI2; PMID 22362714
- FOXK1 (forkhead box K1): ExTRI2; PMID 17363903
- MAPK1 (mitogen-activated protein kinase 1): ExTRI2; PMID 34150617
- MYH2 (myosin heavy chain 2): ExTRI2 (2 up, 0 down); PMID 26499038
- RNF146 (ring finger protein 146): ExTRI2; PMID 34150617

Repressed targets (15):
- CCND1 (cyclin D1): ExTRI2; PMID 22362714
- TWIST1 (twist family bHLH transcription factor 1): ExTRI2; PMID 31935687, 34150617
- SOX2 (SRY-box transcription factor 2): ExTRI2; PMID 29955125
- CCNB1 (cyclin B1): ExTRI2; PMID 22362714
- SOX4 (SRY-box transcription factor 4): ExTRI2; PMID 29955125
- SNAI1 (snail family transcriptional repressor 1): ExTRI2; PMID 34150617, 31935687
- MYOG (myogenin): ExTRI2; PMID 17389685
- AASS (aminoadipate-semialdehyde synthase): ExTRI2; PMID 36602641
- SNAI2 (snail family transcriptional repressor 2): ExTRI2 (2 up, 1 down); PMID 34150617
- MYH4 (myosin heavy chain 4): ExTRI2 (1 up, 1 down); PMID 26499038, 36602641
- MYOD1 (myogenic differentiation 1): ExTRI2 (0 up, 2 down); PMID 17389685, 26499038
- MYH1 (myosin heavy chain 1): ExTRI2; PMID 26499038
- ABCB1 (ATP binding cassette subfamily B member 1): ExTRI2; PMID 34150617
- VIM (vimentin): ExTRI2; PMID 34150617
- MZF1 (myeloid zinc finger 1): ExTRI2; PMID 15453830

Targets with no sign in the literature, given a negative sign by the database's default rules (2):
- MYH6 (myosin heavy chain 6): ExTRI2; PMID 26499038, 36602641
- UNC13D (unc-13 homolog D): ExTRI2; PMID 32582217

Regulator: FHL3 (four and a half LIM domains 3)
